Proposed regulatory network
Transcription of microRNAs is regulated by developmental signaling pathways and transcription factors. Malcolm Arnott, et al. Front Cell Dev Biol. 2024;12(NA). PMC11076791, F4

Proposed regulatory network. We integrated relevant regulatory interactions identified in experimental results (solid black lines; Figures 1–3), those predicted by bioinformatics (dashed lines; Table 1), and those described in the literature (solid blue lines) within the sea urchin embryo into a network visualized using Cytoscape (ver 3.10.1) (Shannon et al., 2003). The orange colored nodes represent components of the signaling pathway; green colored nodes represent transcription factors; blue colored genes represent miRNAs; and purple nodes represent specific miRNA target transcripts. The horizontal bars indicate known downregulation; the black arrows indicate known upregulation; the open arrows indicate predicted effects based on bioinformatics analyses. The numbers correspond to specific references

Candidate Homo sapiens genes, from OCR of the figure and alias matching: SNAI1, KIF15, WNT1, ETS1, MIR7-1, GFI1, NODAL, FOXA1, SHH, ALX1, MIR9-2, ELF3
